SBML model, repository BiGCAT-UM/imd-pathway-curation: WP5195
Converted automatically from a diagram. The converter did not recognize some arrows, so a reaction below may stand for an inhibition or another kind of link.

The disorders of Ketolysis pathway described the molecular mechanism utilized under starvation or fasting conditions. This pathway was inspired by Chapter 23 of the book of Blau, edition 4 (ISBN 3642403360 (978-3642403361)), Figure 23.3. For the ketone body pathway see: [https://www.wikipathways.org/index.php/Pathway:WP5175 WP5175]
[ARROW:id8d59b2b5] Invalid interaction type "ARROW" as an output from reaction. [ARROW:ide7afecf5] Invalid interaction type "ARROW" as an output from reaction. [ARROW:id731e4b9d] Invalid interaction type "ARROW" as an output from reaction. [BioPax:dff] No pubmed identifier defined for publication: title: Inborn metabolic diseases, chapter 14 [BioPax:ec6] No pubmed identifier defined for publication: title: Physician's Guide to the Diagnosis, Treatment, and Follow-Up of Inherited Metabolic Diseases [Label:cd5fa] Label cannot be part of reaction. Tranforming to Unknown [Label:f934a] Label cannot be part of reaction. Tranforming to Unknown [Label:dcd7f] Label cannot be part of reaction. Tranforming to Unknown [BiopaxReference:dff] Publication is invalid. [BiopaxReference:ec6] Publication is invalid.

Compartments: Mitochondrial matrix (size 1); Legend (size 1); comp_2 (size 1); default (size 1)

Species
- acetoacetate: symbol species_0; in Mitochondrial matrix; initial 0; CHEBI:13705
- SCOT1: symbol species_1; in Mitochondrial matrix; initial 0; UniProt P55809 OXCT1. aka OXCT1
- Succinyl-CoA:3-oxoacid 
CoA transferase deficiency: symbol species_2; in Mitochondrial matrix; initial 0; OMIM:245050 
- HSCoA: symbol species_3; in Mitochondrial matrix; initial 0; CHEBI:15346
- Acetoacetyl-CoA: symbol species_4; in Mitochondrial matrix; initial 0; HMDB HMDB0001484
- HMCS1: symbol species_5; in Mitochondrial matrix; initial 0; UniProt Q01581 HMGCS1
- succinyl-CoA: symbol species_6; in Mitochondrial matrix; initial 0; CHEBI:15380
- MAT: symbol species_7; in Mitochondrial matrix; initial 0; UniProt P24752 ACAT1. AKA Acetyl-CoA acetyltransferase
- 3-hydroxybutyric acid: symbol species_8; in Mitochondrial matrix; initial 0; CHEBI:20067
- Acetyl-CoA: symbol species_9; in Mitochondrial matrix; initial 0; HMDB HMDB0001206
- HMG-CoA: symbol species_10; in Mitochondrial matrix; initial 0; CHEBI:15467. referred to as β-Hydroxy-β-methylglutaryl-CoA in the book by Blau et al.
- CT: symbol species_11; in Mitochondrial matrix; initial 0; UniProt Q9BWD1 ACAT2. AKA Acetyl-CoA acetyltransferase
- Methylacetoacetyl-CoA 
thiolase deficiency: symbol species_12; in Mitochondrial matrix; initial 0; OMIM:203750
- Cytosolic acetoacetyl-CoA 
thiolase deficiency: symbol species_13; in Mitochondrial matrix; initial 0; OMIM:614055
- Cholesterol synthesis
disorders: symbol species_14; in default; initial 0
- BDH1: symbol species_15; in Mitochondrial matrix; initial 0; UniProt Q02338 BDH1
- succinate: symbol species_16; in Mitochondrial matrix; initial 0; CHEBI:30031
- Cholesterol synthesis: symbol species_17; in default; initial 0

Reactions
1. id33dc99f8 (biochemical reaction): acetoacetate <=> 3-hydroxybutyric acid
   catalyst: BDH1
   rhea 20524
2. c6959 (catalysis): HMG-CoA => Cholesterol synthesis
disorders
3. ide90d867b (biochemical reaction): Acetyl-CoA + Acetyl-CoA => Acetoacetyl-CoA + Cytosolic acetoacetyl-CoA 
thiolase deficiency
   catalyst: CT
   rhea 21037
4. ida8a1bbc7 (biochemical reaction): acetoacetate <=> Acetoacetyl-CoA + succinate + Succinyl-CoA:3-oxoacid 
CoA transferase deficiency + succinyl-CoA
   catalyst: SCOT1
   rhea 25483, PMID 9380443
5. id6d0d0786 (catalysis): HMG-CoA => Cholesterol synthesis
6. id403dc952 (biochemical reaction): Acetoacetyl-CoA + Acetyl-CoA => HMG-CoA
   catalyst: HMCS1
   rhea 24406
7. id8e4952e8 (biochemical reaction): Acetoacetyl-CoA + HSCoA <=> Acetyl-CoA + Methylacetoacetyl-CoA 
thiolase deficiency + Acetyl-CoA
   catalyst: MAT
   rhea 21039